conserved oligomeric Golgi complex subunit 5
KEGG ortholog K20292
Symbol: COG5

Diseases
- Congenital disorders of glycosylation type II (H00119)

Functional classification
- KEGG Orthology (KO) > Brite Hierarchies > Protein families: genetic information processing > Membrane trafficking
- Membrane trafficking > Endosome - Golgi transport > Tethering complex > Conserved oligomeric Golgi (COG) complex

Genes in model organisms
- Homo sapiens (human): COG5
- Mus musculus (house mouse): Cog5
- Drosophila melanogaster (fruit fly): fws
- Caenorhabditis elegans (nematode): cogc-5
- Arabidopsis thaliana (thale cress): AT1G67930
- Rattus norvegicus (rat): Cog5
- Danio rerio (zebrafish): cog5
- Oryza sativa japonica (Japanese rice): 4338625

References
- Loh E and Hong W. Sec34 is implicated in traffic from the endoplasmic reticulum to the Golgi and exists in a complex with GTC-90 and ldlBp. J Biol Chem 277:21955-61 (2002) doi:10.1074/jbc.M202326200
